Pathway figure: DHODH-mediated mitochondrial redox homeostasis: a novel ferroptosis regulator and promising therapeutic target
Paper: DHODH-mediated mitochondrial redox homeostasis: a novel ferroptosis regulator and promising therapeutic target. Jinghao Cao, et al. Redox Biol. 2025 Sep;85(NA). PMC12314334, F3

Caption: The role of DHODH inhibitors in viral infectionThe quadruple mechanism of DHODH inhibitors encompasses (1) depletion of the pyrimidine nucleotide pool essential for viral replication, (2) activation of interferon-stimulated genes expression, (3) suppression of virus-induced cytokine storm, and (4) Disruption of the CoQ/CoQH2 redox cycle in mitochondria induces ferroptosis via lipid peroxide accumulation. Human cells acquire pyrimidines through two major pathways: de novo biosynthesis (red arrow) and the salvage pathway (green arrow)
